# homeobox protein SIX1
KEGG ortholog K15614
Symbol: SIX1

Pathways
  Transcriptional misregulation in cancer (map05202)

Diseases
  Branchio-oto-renal syndrome (H00453)
  Deafness, autosomal dominant (H00604)

Functional classification
  KEGG Orthology (KO) > Brite Hierarchies > Protein families: genetic information processing > Transcription factors
  Transcription factors > Eukaryotic type > Helix-turn-helix > Homeo domain SINE

Genes in model organisms
  Homo sapiens (human): SIX1
  Mus musculus (house mouse): Six1
  Drosophila melanogaster (fruit fly): so
  Rattus norvegicus (rat): Six1
  Danio rerio (zebrafish): six1b, six1a

References
  Coletta RD et al. The Six1 homeoprotein stimulates tumorigenesis by reactivation of cyclin A1. Proc Natl Acad Sci U S A 101:6478-83 (2004) PMID:15123840
  Christensen KL et al. The six family of homeobox genes in development and cancer. Adv Cancer Res 101:93-126 (2008) PMID:19055944
